A KEGG ortholog group

## Functional classification
* KEGG Orthology (KO) > Not Included in Pathway or Brite > Unclassified: metabolism > Enzymes with EC numbers

This ortholog is carboxymethylenebutenolidase homolog.
KEGG ortholog K29034
Symbol: CMBL
EC: 3.1.-.-

## Genes in model organisms
* Homo sapiens (human): CMBL
* Mus musculus (house mouse): Cmbl
* Rattus norvegicus (rat): Cmbl
* Danio rerio (zebrafish): cmbl

## References
* Ishizuka T et al. Human carboxymethylenebutenolidase as a bioactivating hydrolase of olmesartan medoxomil in liver and intestine. J Biol Chem 285:11892-902 (2010) PMID:20177059
